Relations of Homo sapiens TRIM14 in Comparative Toxicogenomics Database, through Pathway Commons
Gene-to-gene relations here were derived automatically, often by joining two papers through a shared chemical. They need not mean that one gene acts on the other.

TRIM14 has its expression controlled by NOG [PMID 27188386].
TRIM14 is affected by 17beta-estradiol [PMID 19619570, 23019147, 31614463]; 2,3,7,8-tetrachlorodibenzodioxine [PMID 16704738, 19619570, 21296121, 34747641]; CGP 52608 [PMID 28238834]; Copper [PMID 20971185]; Lactic Acid [PMID 30851411]; N(alpha)-methyl-L-tryptophan [PMID 31054353]; Resveratrol [PMID 23557933]; S-(1,2-dichlorovinyl)-L-cysteine [PMID 35811015]; Vitamin E [PMID 19244175]; all-trans-retinoic acid [PMID 23724009, 33167477]; benzo[a]pyrene [PMID 27901495]; butanal [PMID 26079696]; cobalt dichloride [PMID 19376846]; copper(II) oxide [PMID 22077320]; copper(II) sulfate [PMID 19549813]; cyclosporin A [PMID 25562108]; dicrotophos [PMID 28302478]; dioxygen [PMID 26516004]; dorsomorphin [PMID 27188386]; doxorubicin [PMID 29803840]; entinostat [PMID 26272509, 27188386]; folic acid [PMID 21867686]; formaldehyde [PMID 23649840]; gold molecular entity [PMID 34973136]; hydrogen peroxide [PMID 20044591].
TRIM14 is affected by menadione [PMID 20044591]; methyl methanesulfonate [PMID 23649840]; methylmercury chloride [PMID 23179753]; nickel atom [PMID 24768652, 25583101]; panobinostat [PMID 26272509, 27188386]; paracetamol [PMID 21420995, 29067470]; phenylmercury acetate [PMID 26272509, 27188386]; potassium chromate [PMID 22714537]; thimerosal [PMID 27188386]; trichostatin A [PMID 24935251, 26272509, 27188386]; triclosan [PMID 30510588]; urethane [PMID 28818685]; valproic acid [PMID 23179753, 24383497, 26272509, 27188386, 28001369]; vorinostat [PMID 26272509, 27188386].
TRIM14 is in a complex with RORA.